Reaction: 1-hydroxy-2-naphthoate + NAD(P)H + O2 = NAD(P) + CO2 + naphthalene-1,2-diol + H2O
Not balanced or not checked.
Compounds:
- 1-hydroxy-2-naphthoate (MNXM1091677; chebi:15992), C11H7O3, charge -1, SMILES O=C([O-])C1=CC=C2C=CC=CC2=C1O
- NAD(P)H (MNXM162231; metacycM:NADH-P-OR-NOP), C21H26N7O14P2*, charge -2, SMILES [*]O[C@@H]1[C@H](O)[C@@H](COP(=O)([O-])OP(=O)([O-])OC[C@H]2O[C@@H](N3C=CCC(C(N)=O)=C3)[C@H](O)[C@@H]2O)O[C@H]1N1C=NC2=C1N=CN=C2N
- O2 (MNXM735438; chebi:15379), O2, charge 0, SMILES O=O
- NAD(P) (MNXM137; metacycM:NAD-P-OR-NOP), C21H25N7O14P2*, charge -1, SMILES [*]O[C@@H]1[C@H](O)[C@@H](COP(=O)([O-])OP(=O)([O-])OC[C@H]2O[C@@H]([N+]3=CC=CC(C(N)=O)=C3)[C@H](O)[C@@H]2O)O[C@H]1N1C=NC2=C(N)N=CN=C21
- CO2 (MNXM13; chebi:16526), CO2, charge 0, SMILES O=C=O
- naphthalene-1,2-diol (MNXM842; chebi:17435), C10H8O2, charge 0, SMILES OC1=C(O)C2=CC=CC=C2C=C1
- H2O (WATER; mnx:WATER), H2O, charge 0, SMILES [H]O[H]

The same reaction in each source database:
- MetaCyc: 1-hydroxy-2-naphthoate + NAD(P)H + dioxygen + 2 H+ => naphthalene-1,2-diol + NAD(P)+ + H2O + CO2
- ModelSEED: O2 + 2 H+ + 1-Hydroxy-2-naphthoate + NADH-P-OR-NOP = H2O + CO2 + 1,2-Naphthalenediol + NAD-P-OR-NOP

Names: 1-hydroxy-2-naphthoate,NAD(P)H:oxygen oxidoreductase (2-hydroxylating, decarboxylating); 1-hydroxy-2-naphthoate hydroxylase; 1-hydroxy-2-naphthoic acid hydroxylase; RXN-12763.c
EC numbers: 1.14.13.135 (1-hydroxy-2-naphthoate hydroxylase)
Source identifiers: MetaCyc RXN-12763, ModelSEED rxn23162
MetaNetX MNXR117742
